# Thermocryptoxanthin <=> Thermozeaxanthin
KEGG reaction R07579

## Equation
Thermocryptoxanthin <=> Thermozeaxanthin

## Compounds
* Thermocryptoxanthin (C15982, C53H78O7(CH2)n)
* Thermozeaxanthin (C15983, C53H78O8(CH2)n)

## Substrate-product pairs
* Thermocryptoxanthin / Thermozeaxanthin (RC00478)

## Pathways
* Carotenoid biosynthesis (map00906)
